Mybpc3 (myosin binding protein C3)
Rattus norvegicus, PhosphoSitePlus regulatory sites

Protein type: Myosin-binding
UniProt: P56741

Modified sites with a known effect (3):
- S279 phosphorylation: RSAFRRTsLAGTGRR | process: cytoskeletal reorganization | PMID 35288601
- S288 phosphorylation: AGTGRRTsDSHEDAG | function: molecular association, regulation | process: cytoskeletal reorganization | protein binding: TNNI3 (disrupted) | PMID 35288601; 36470422
- S307 phosphorylation: SSLLKKSsFRRDSKL | process: cytoskeletal reorganization | PMID 35288601
